Relations of Homo sapiens NR1D1 in PhosphoSitePlus, through Pathway Commons

NR1D1 has its phosphorylation controlled by GSK3B [PMID 16484495].